Pathway figure: Apoptosis signaling pathways and pro-survival, immune, or tumor microenvironment influences that impact on them
Paper: Targeting apoptosis in cancer therapy. Benedito A. Carneiro, et al. Nat Rev Clin Oncol. ;17(7):395-417. PMC8211386, F1
Candidate Homo sapiens genes, from OCR of the figure and alias matching: MTOR, PTEN, BCL2, BID, BAX, FADD, MCL1, RIPK1, APAF1, CTLA4, XIAP, ATF4, ATR, ATM, MYC
Candidate Mus musculus genes, from OCR of the figure and alias matching: ras, Mtor, Pten, Bcl2, Bid, Bax, Fadd, Mcl1, Hm, Ripk1, Apaf1, Ctla4, Xiap, Fasl, Atf4, Atr, Atm, Myc

Caption: Intrinsic mitochondrial apoptosis involves proapoptotic BCL-2 family members (e.g. BAX or BAK) located in the mitochondrial outer membrane promoting mitochondrial outer membrane permeability (MOMP), cytochrome c release, caspase activation and apoptosis. Cytochrome c binds APAF1, and in an ATP-dependent process, the multimeric apoptosome is formed. Procaspase 9 binds to the apoptosome, gets cleaved and activated, and then activates caspase 3 . Members of the IAP family including XIAP negatively regulate caspase activation and they can be inactivated by SMAC. Anti-apoptotic members of the BCL-2 family (e.g. BCL-2, BCL-XL, MCL1, Bcl-w, A1) inhibit the proapoptotic BCL-2 family members (e.g. BAX and BAK). BH3-only proteins such as BIM, BAD, BID, PUMA and NOXA can inhibit MCL1. It is important to note that within the intrinsic apoptosis pathway, mitochondrial permeabilization represents the point of commitment to cell death (irrespective of caspase activity). The extrinsic apoptosis pathway is depicted at the cell membrane as a trimeric TNF family receptor (Fas-R, TRAIL-R1, TRAIL-R2, TNF-R1, TNF-R2) that is bound by the respective ligand with proteins FADD and caspase 8 recruited to form the death-inducing signaling complex (DISC). Caspase 8 or 10 activation at the DISC results in Bid cleavage which provides cross-talk to the mitochondria in Type II cells which amplifies the death signal at the level of cytochrome c leading to apoptosis. c-FLIP binds to caspase 8 and prevents its activation. Prototypical growth factor activated receptor tyrosine kinases (RTKs) are shown in the cell membrane as dimeric proteins (e.g. members of the ERBB family such as EGFR, Her2, ERBB3) with downstream events involving PI3K and Akt activation. The RAS-MAPK pathway is also depicted. These pro-survival pathways also promote cell proliferation and negatively impact on the intrinsic cell death pathway, in part, through phosphorylation of BCL-2 family members. TNF and TRAIL receptors can activate NFkB which transcriptionally activates anti-apoptotic genes in the nucleus thereby attenuating cell death and promoting cell survival. Immune mechanisms can activate cell death through the extrinsic pathway, e.g. through TRAIL produced by Natural Killer (NK) cells in response to Interferon action, or through the blockade of cell death ligands, e.g. PD-L1. Immune cells such as cytotoxic T-cells or NK cells also produce granzyme which is a serine protease that induces apoptosis in target cells such as cancer cells. A protein called perforin forms pores in target cells to mediate granzyme-induced cell death. Various other components of the tumor microenvironment including stroma, fibroblasts and physical factors can impact cell death and cell survival pathways in ways that impact on drug responses. Drugs targeting endothelial cells can deprive tumor cells of nutrients leading to cell death. DNA damage response (e.g. those involving checkpoint kinases such as ATM/ATR, Chk1/Chk2) and cell stress response pathways (e.g. the integrated tress response leading to ATF4 and CHOP activation) ultimately activate proapoptotic genes that induce cell death, in addition to p53. Among the transcribed genes following p53 activation, Bax, Puma, Noxa, DR5, and FasL are noteworthy, but it should also be noted that many kinase inhibitors ultimately signal transcriptional activation of Bim. Additional cellular processes (e.g. autophagy, anoikis, ferroptosis, regulated necrosis) can cross-talk with apoptosis signaling pathways and are impacted by cancer therapeutics including those used in combinations with proapoptotic agents.
